Pathway figure: Impact of Epitranscriptomics on Antiviral Innate Immunity
Paper: The Impact of Epitranscriptomics on Antiviral Innate Immunity. Beril Mersinoglu, et al. Viruses. 2022 Aug;14(8):1666. PMC9412694, F2
Candidate Homo sapiens genes, from OCR of the figure and alias matching: IRF3, MAVS, IRF7, RHD, IRF9, IFNAR1, STAT2, IFNAR2

Caption: The impact of mRNA methylations in the innate immune response. (I) Foreign unmodified mRNAs (red), but not methylated mRNAs, are sensed in the cytoplasm through RLRs, RIG-I and MDA5, thereby triggering their activation and conformational changes to recruit MAVS adaptor protein, which in turn will activate TBK1 and IKKε (not shown), to induce IRF3 and IRF7 phosphorylation. (II) Phosphorylated IRF3 and IRF7 translocate to the nucleus and initiate IFNB expression. (III) IFNβ binds to the IFNAR receptor and activates JAK-mediated STAT2 phosphorylation, which will then bind to phosphorylated STAT1 and IRF9. (IV) The STAT1–STAT2–IRF9 complex translocates to the nucleus and triggers the expression of a variety of ISGs. RNA methylations are involved in many steps of this pathway, regulating the innate response through several mechanisms. Foreign and cellular mRNAs (grey) with a 5′-cap structure (m7G and 2′-O methylations, filled blue and green circles, respectively) do not trigger MDA5 sensing. Similarly, foreign and cellular mRNAs, and circRNAs with m6A-methylated residues (filled purple circle), interact with the YTHDF2 reader protein (F2, light blue), sensed as “self” and do not trigger RIG-I sensing. M6A methylations also regulate the translation of IRF3, IFNAR1 and ISGs by increasing the translation efficiency of IRF3 and ISGs, via YTHDF1 (F1, light blue) binding, and by improving the mRNA stability of IFNAR1. M6A methylations also regulate MAVS protein levels by increasing the mRNA decay of methylated MAVS mRNA. F1: YTHDF1; F2: YTHDF2; M3: METTL3; M14: METTL14.
